Glycerophospholipid metabolism in Sphingopyxis alaskensis (strain DSM 13593 / LMG 18877 / RB2256) (Sphingomonas alaskensis)

Class: Membrane lipid metabolism

Member: Glycerol-3-phosphate dehydrogenase [NAD(P)+] 1, gene gpsA1 (Sala_2874), UniProt Q1GP43, EC 1.1.1.94
  dihydroxyacetone phosphate + NADH + H(+) => sn-glycerol 3-phosphate + NAD(+) [RHEA:11092]
  dihydroxyacetone phosphate + NADPH + H(+) => sn-glycerol 3-phosphate + NADP(+) [RHEA:11096]
  Location: Cytoplasm
  Function: Catalyzes the reduction of the glycolytic intermediate dihydroxyacetone phosphate (DHAP) to sn-glycerol 3-phosphate (G3P), the key precursor for phospholipid synthesis.
  Evidence for the pathway: by sequence model
Member: Glycerol-3-phosphate dehydrogenase [NAD(P)+] 2, gene gpsA2 (Sala_0199), UniProt Q1GWP9, EC 1.1.1.94
  dihydroxyacetone phosphate + NADH + H(+) => sn-glycerol 3-phosphate + NAD(+) [RHEA:11092]
  dihydroxyacetone phosphate + NADPH + H(+) => sn-glycerol 3-phosphate + NADP(+) [RHEA:11096]
  Location: Cytoplasm
  Evidence for the pathway: by sequence model
